Organism: Pseudomonas aeruginosa PAO1
Location: Cell membrane; Peripheral membrane protein
General function: Involved in phosphatidylserine decarboxylase activity
Specific function: Phosphatidyl-L-serine = phosphatidylethanolamine + CO(2)

Reactions:
an L-1-phosphatidylserine + H+ => an L-1-phosphatidylethanolamine + CO2

Metabolites:
Carbon dioxide; Coenzyme A; Hydrogen ion; PE(10:0(3-OH)/10:0(3-OH)); PE(10:0(3-OH)/10:0); PE(10:0(3-OH)/12:0(3-OH)); PE(10:0(3-OH)/12:0); PE(10:0(3-OH)/14:0(3-OH)); PE(10:0(3-OH)/14:0); PE(10:0(3-OH)/15:0); PE(10:0(3-OH)/15:0cyclo); PE(10:0(3-OH)/16:0); PE(10:0(3-OH)/16:1(9Z)); PE(10:0(3-OH)/17:0cycw7c); PE(10:0(3-OH)/18:1(9Z)); PE(10:0(3-OH)/19:0cycv8c); PE(10:0(3-OH)/19:iso); PE(10:0/10:0(3-OH)); PE(10:0/10:0); PE(10:0/12:0(3-OH)); PE(10:0/12:0); PE(10:0/14:0(3-OH)); PE(10:0/14:0); PE(10:0/15:0); PE(10:0/16:0); PE(10:0/16:1(9Z)); PE(10:0/17:0cycw7c); PE(10:0/18:0); PE(10:0/18:1(11Z)); PE(10:0/19:0cycw8c); PE(10:0/19:1(12Z)); PE(10:0/19:iso); PE(12:0(3-OH)/10:0(3-OH)); PE(12:0(3-OH)/10:0); PE(12:0(3-OH)/12:0(3-OH)); PE(12:0(3-OH)/12:0); PE(12:0(3-OH)/14:0(3-OH)); PE(12:0(3-OH)/14:0); PE(12:0(3-OH)/15:0); PE(12:0(3-OH)/15:0cyclo); PE(12:0(3-OH)/16:0); PE(12:0(3-OH)/16:1(9Z)); PE(12:0(3-OH)/17:0cycw7c); PE(12:0(3-OH)/18:1(9Z)); PE(12:0(3-OH)/19:0cycv8c); PE(12:0(3-OH)/19:iso); PE(12:0/10:0(3-OH)); PE(12:0/10:0); PE(12:0/12:0(3-OH)); PE(12:0/12:0); PE(12:0/14:0(3-OH)); PE(12:0/14:0); PE(12:0/15:0); PE(12:0/16:0); PE(12:0/16:1(9Z)); PE(12:0/17:0cycw7c); PE(12:0/18:0); PE(12:0/18:1(11Z)); PE(12:0/19:0cycw8c); PE(12:0/19:1(12Z)); PE(12:0/19:iso); PE(14:0(3-OH)/10:0(3-OH)); PE(14:0(3-OH)/10:0); PE(14:0(3-OH)/12:0(3-OH)); PE(14:0(3-OH)/12:0); PE(14:0(3-OH)/14:0(3-OH)); PE(14:0(3-OH)/14:0); PE(14:0(3-OH)/15:0); PE(14:0(3-OH)/15:0cyclo); PE(14:0(3-OH)/16:0)

Protein: Phosphatidylserine decarboxylase proenzyme (psd); also called Phosphatidylserine decarboxylase alpha chain, Phosphatidylserine decarboxylase beta chain